Automatic matches of the figure's words to Homo sapiens gene names (unchecked): TSTD1

Caption: (A) Uricase expression pattern and related metabolic profiling of uric acid degradation pathway. (B) GSH synthesis and the alternative OA pathway: levels of GSH, pathway intermediates, and related enzymes. (C) KYN pathway and expression patterns of related enzymes. Boxes on the right show the localization of putative HKT genes in anhydrobiosis-related gene island 5 (ARId 5), where the green and red data points indicate RNA-seq coverage at the D0 and D48 time points, respectively. Metabolome data are shown as described for . Asterisks indicate significance level (*<0.05, **<0.01, ***<0.001). Enzyme expression patterns were obtained by transcriptome analysis at 0 h, 24 h, 48 h desiccation (D0, D24, and D48) and 3 h and 24 h after rehydration (R3 and R24).
Paper: Combined metabolome and transcriptome analysis reveals key components of complete desiccation tolerance in an anhydrobiotic insect. Alina Ryabova, et al. Proc Natl Acad Sci U S A. 2020 Aug 11;117(32):19209-19220. PMC7431039, F6
Pathway figure: Uricase expression pattern and related metabolic profiling of uric acid degradation pathway
